Automatic matches of the figure's words to Homo sapiens gene names (unchecked): GAS6, TLR4, TAM, MYD88, MAL, SOCS1, TLR3, TRAF3, TBK1, TRAF6, SOCS3, SKI, IRF7, IRF3

Caption: Interactive roles of SOCS1 and SOCS3 in TLR signaling. Pathogen exposure stimulates static cells, which activate the TLR signaling pathway (green). This leads to an initial outbreak of the proinflammatory cytokine, which are then greatly amplified in the feedforward loop through the cytokine receptor signaling pathway (yellow). Cytokine signaling also induces the up-regulation of TAM receptor expression, thereby driving TAM receptor signaling. Besides, TAM receptor signaling requires a synergistic interaction between IFNAR and transcription factor STAT1 (blue). The expression of SOCS1 and SOCS3 are induced, which widely inhibits the cascade of TLR and cytokine receptors, thereby ending the innate immune response (blue). SOCS1 and SOCS3 specific ways to inhibit TLR signaling: After LPS activates TLR4, signals are transmitted through the adaptor proteins including MyD88, MAL, TRIF and TRAM. Through MyD88 and MAL, NF-κB and MAPKs are activated by TRAF6 and TAK1, while IRF3 is activated by TRAM and TRIF. The TRIF-IRF3 pathway can rapidly induce the production of cytokine and activate the JAK/STAT signaling pathway. The JAK2/STAT5 signaling pathway is activated by LPS, which is connected with the IL-6 production. Besides, SOCS1 can inhibit the signaling of these JAK/STAT pathways. Phosphorylated MAL is connected with SOCS1, resulting in polyubiquitination and degradation of the MAL. Moreover, interactions between SOCS1 and p65 subunit of NF-κB can induce its degradation process to inhibit signaling. Besides, NF-κB-dependent transcription is inhibited by SOCS3 by binding inhibition between TRAF6 and TAK1. The figure is referenced from Figure 2 of Immunobiology of the TAM receptors (). IRAK, IL-1-receptor-associated kinase; TAK1, transforming growth factor-β activated kinase 1; AP1, activator protein 1; GAS6, growth arrest-specific 6. Red line indicates inhibition; green line indicates promotion.
Paper: SOCS Proteins Participate in the Regulation of Innate Immune Response Caused by Viruses. Shanzhi Huang, et al. Front Immunol. 2020;11:558341. PMC7544739, F2
Pathway figure: Interactive roles of SOCS1 and SOCS3 in TLR signaling
